PD-L1 and B7–1 immune checkpoint signaling pathways
PD-L1 and B7–1 cis-interaction: New mechanisms in immune checkpoints and immunotherapies. Christopher D. Nishimura, et al. Trends Mol Med. ;27(3):207-219. PMC7914151, F1

T cell activation requires two signals. Engagement of the peptide-MHC complex on APCs with the TCR complex provides signal one. Costimulatory ligand-receptor interactions such as B7–1:CD28 provide signal two. Immune checkpoint interactions like PD-L1:PD-1 and B7–1:CTLA-4 regulate this response. (A) Although both inhibit T cell activation, originally the PD-L1:PD-1 pathway and the B7–1:CTLA-4 pathway were considered completely independent with no interactions. (B) The PD-L1:B7–1 cis-interaction demonstrates crosstalk between these pathways. The PD-L1:B7–1 cis-heterodimer binds CTLA-4, reduces B7–1 trans-endocytosis, and potentially alters other CTLA-4-mediated cell-intrinsic mechanisms of inhibition. It also binds CD28; while most studies demonstrate no alteration in functional outcomes, one study shows decreased T cell activation. The PD-L1:B7–1 heterodimer does not bind to PD-1. By sequestering B7–1, the PD-L1:B7–1 cis-heterodimer indirectly reduces CTLA-4 inhibition. Although not detailed in this figure, the roles of B7–2 and PD-L2 should be further examined in the context of PD-L1:B7–1 engagement in T cell activation. (C) If PD-L1 outnumbers B7–1, PD-L1:B7–1 cis-heterodimers reduce free B7–1. The PD-L1:B7–1 cis-heterodimer binds to CD28 which most, but not all, studies suggest does not alter functional outcomes as described above. It also binds to CTLA-4, reduces CTLA-4-mediated trans-endocytosis, and possibly other CTLA-4 cell-intrinsic inhibitory mechanisms and outcomes. Finally, excess PD-L1 binds to PD-1, inducing strong inhibitory signals. Altogether, this reduces T cell activation. (D) If B7–1 outnumbers PD-L1, PD-L1:B7–1 cis-heterodimers reduce free PD-L1. The heterodimer prevents PD-1:PD-L1 binding. It reduces CTLA-4:B7–1 trans-endocytosis, possibly other CTLA-4 inhibitory mechanisms. Most studies show that it does not alter B7–1:CD28 functional outcomes, although one study demonstrates that it reduces T cell activation. While B7–1 homodimers may interact with CTLA-4, B7–1 monomers and PD-L1:B7–1 cis-heterodimers continue transducing CD28 costimulatory signals. Collectively, this generates a net-stimulatory effect.
